L-alanine-L-glutamate (cpd15388) in ModelSEED biochemistry

formula C8H13N2O5, charge -1, mass 217.0; SMILES C[C@H]([NH3+])C(=O)N[C@@H](CCC(=O)[O-])C(=O)[O-]; InChIKey VYZAGTDAHUIRQA-WHFBIAKZSA-M

Synonyms: (2S)-2-{[(2S)-2-ammoniopropanoyl]amino}pentanedioate; (2S)-2-{[(2S)-2-azaniumylpropanoyl]amino}pentanedioate; Ala-Glu; L-Ala-L-Glu; L-Ala-L-Glu(1-); L-alanyl-L-glutamate; ala-glu

MetaCyc CPD0-1445; ChEBI 61396; BiGG LalaLglu

Formed in:
- L-alanine-D-glutamate <=> L-alanine-L-glutamate (rxn08100, EC 5.1.1.-, 5.1.1.20)
- H2O [inside] + ATP [inside] + L-alanine-L-glutamate [outside] => ADP [inside] + Phosphate [inside] + H+ [inside] + L-alanine-L-glutamate [inside] (rxn18656, EC 3.6.3.23)
- L-alanine-L-glutamate [inside] <=> L-alanine-L-glutamate [outside] (rxn30261)
- H+ [outside] + L-alanine-L-glutamate [outside] <=> H+ [inside] + L-alanine-L-glutamate [inside] (rxn50349)
Consumed in:
- H2O + L-alanine-L-glutamate <=> L-Glutamate + L-Alanine (rxn08775, EC 3.4.13.18)